2'-deoxycytidine diphosphate:oxidized-thioredoxin 2'-oxidoreductase
KEGG reaction R02024

Equation:
dCDP + Thioredoxin disulfide + H2O <=> Thioredoxin + CDP

Compounds:
- H2O (C00001, H2O)
- CDP (C00112, C9H15N3O11P2)
- Thioredoxin (C00342, C10H14N4O4S2R4)
- Thioredoxin disulfide (C00343, C10H12N4O4S2R4)
- dCDP (C00705, C9H15N3O10P2)

Substrate-product pairs:
- Thioredoxin / Thioredoxin disulfide (RC00013)
- CDP / dCDP (RC00613)

Pathways:
- Pyrimidine metabolism (map00240)
- Metabolic pathways (map01100)
- Nucleotide metabolism (map01232)

Modules:
- Deoxyribonucleotide biosynthesis, ADP/GDP/CDP/UDP => dATP/dGTP/dCTP/dUTP (M00053)

Enzymes:
- ribonucleoside-diphosphate reductase (EC 1.17.4.1)

Orthologs:
- ribonucleoside-diphosphate reductase alpha chain (nrdA, nrdE, K00525): E. coli nrdA, nrdE
- ribonucleoside-diphosphate reductase beta chain (nrdB, nrdF, K00526): E. coli nrdB, nrdF
- ribonucleoside-diphosphate reductase subunit M1 (RRM1, K10807): human RRM1; budding yeast RNR1, RNR3; Arabidopsis RNR1
- ribonucleoside-diphosphate reductase subunit M2 (RRM2, K10808): human RRM2B, RRM2; budding yeast RNR4, RNR2; Arabidopsis RNR2A, TSO2

Cross-references:
- RHEA: 28041
